ESR1, estrogen receptor 1 (Homo sapiens)

Lipid-related gene in the LIPID MAPS Proteome Database (LMP000383). Gene ID 2099. UniProt Q9UBT1, P03372.

Synonyms: ER; ESR; ESRA; ESTRR; Era; NR3A1
Map Location: 6q25.1
Summary: This gene encodes an estrogen receptor, a ligand-activated transcription factor composed of several domains important for hormone binding, DNA binding, and activation of transcription. The protein localizes to the nucleus where it may form a homodimer or a heterodimer with estrogen receptor 2. Estrogen and its receptors are essential for sexual development and reproductive function, but also play a role in other tissues such as bone. Estrogen receptors are also involved in pathological processes including breast cancer, endometrial cancer, and osteoporosis. Alternative promoter usage and alternative splicing result in dozens of transcript variants, but the full-length nature of many of these variants has not been determined. [provided by RefSeq, Mar 2014]
Disease: Estrogen resistance (ESTRR) [MIM
Function: Nuclear hormone receptor. The steroid hormones and their receptors are involved in the regulation of eukaryotic gene expression and affect cellular proliferation and differentiation in target tissues. Ligand-dependent nuclear transactivation involves either direct homodimer binding to a palindromic estrogen response element (ERE) sequence or association with other DNA- binding transcription factors, such as AP-1/c-Jun, c-Fos, ATF-2, Sp1 and Sp3, to mediate ERE-independent signaling. Ligand binding induces a conformational change allowing subsequent or combinatorial association with multiprotein coactivator complexes through LXXLL motifs of their respective components. Mutual transrepression occurs between the estrogen receptor (ER) and NF- kappa-B in a cell-type specific manner. Decreases NF-kappa-B DNA- binding activity and inhibits NF-kappa-B-mediated transcription from the IL6 promoter and displace RELA/p65 and associated coregulators from the promoter. Recruited to the NF-kappa-B response element of the CCL2 and IL8 promoters and can displace CREBBP. Present with NF-kappa-B components RELA/p65 and NFKB1/p50 on ERE sequences. Can also act synergistically with NF-kappa-B to activate transcription involving respective recruitment adjacent response elements; the function involves CREBBP. Can activate the transcriptional activity of TFF1. Also mediates membrane-initiated estrogen signaling involving various kinase cascades. Isoform 3 is involved in activation of NOS3 and endothelial nitric oxide production. Isoforms lacking one or several functional domains are thought to modulate transcriptional activity by competitive ligand or DNA binding and/or heterodimerization with the full length receptor. Essential for MTA1-mediated transcriptional regulation of BRCA1 and BCAS3. Isoform 3 can bind to ERE and inhibit isoform 1. {ECO
Ptm: Dimethylated by PRMT1 at Arg-260. The methylation may favor cytoplasmic localization.
Ptm: Glycosylated; contains N-acetylglucosamine, probably O- linked.
Ptm: Palmitoylated (isoform 3). Not biotinylated (isoform 3).
Ptm: Palmitoylated by ZDHHC7 and ZDHHC21. Palmitoylation is required for plasma membrane targeting and for rapid intracellular signaling via ERK and AKT kinases and cAMP generation, but not for signaling mediated by the nuclear hormone receptor.
Ptm: Phosphorylated by cyclin A/CDK2 and CK1. Phosphorylation probably enhances transcriptional activity. Self-association induces phosphorylation. Dephosphorylation at Ser-118 by PPP5C inhibits its transactivation activity. {ECO
Ptm: Ubiquitinated. Deubiquitinated by OTUB1.
Similarity: Belongs to the nuclear hormone receptor family. NR3 subfamily.
Similarity: Contains 1 nuclear receptor DNA-binding domain.
Subcellular Location: Isoform 1: Nucleus {ECO
Subcellular Location: Isoform 3: Nucleus. Cytoplasm. Cell membrane; Peripheral membrane protein; Cytoplasmic side. Cell membrane; Single-pass type I membrane protein. Note=Associated with the inner membrane via palmitoylation (Probable). At least a subset exists as a transmembrane protein with a N-terminal extracellular domain.
Subcellular Location: Nucleus. Golgi apparatus. Cell membrane. Note=Colocalizes with ZDHHC7 and ZDHHC21 in the Golgi apparatus where most probably palmitoylation occurs. Associated with the plasma membrane when palmitoylated.
Subunit: Binds DNA as a homodimer. Can form a heterodimer with ESR2. Isoform 3 can probably homodimerize or heterodimerize with isoform 1 and ESR2. Interacts with FOXC2, MAP1S, SLC30A9, UBE1C and NCOA3 coactivator (By similarity). Interacts with EP300; the interaction is estrogen-dependent and enhanced by CITED1. Interacts with CITED1; the interaction is estrogen-dependent. Interacts with NCOA5 and NCOA6 coactivators. Interacts with NCOA7; the interaction is a ligand-inducible. Interacts with PHB2, PELP1 and UBE1C. Interacts with AKAP13. Interacts with CUEDC2. Interacts with KDM5A. Interacts with SMARD1. Interacts with HEXIM1. Interacts with PBXIP1. Interaction with MUC1 is stimulated by 7 beta-estradiol (E2) and enhances ERS1-mediated transcription. Interacts with DNTTIP2, FAM120B and UIMC1. Interacts with isoform 4 of TXNRD1. Interacts with KMT2D/MLL2. Interacts with ATAD2 and this interaction is enhanced by estradiol. Interacts with KIF18A and LDB1. Interacts with RLIM (via C-terminus). Interacts with MACROD1. Interacts with SH2D4A and PLCG. Interaction with SH2D4A blocks binding to PLCG and inhibits estrogen-induced cell proliferation. Interacts with DYNLL1. Interacts with CCDC62 in the presence of estradiol/E2; this interaction seems to enhance the transcription of target genes. Interacts with NR2C1; the interaction prevents homodimerization of ESR1 and suppresses its transcriptional activity and cell growth. Interacts with DYX1C1. Interacts with PRMT2. Interacts with PI3KR1 or PI3KR2, SRC and PTK2/FAK1. Interacts with RBFOX2. Interacts with STK3/MST2 only in the presence of SAV1 and vice-versa. Binds to CSNK1D. Interacts with NCOA2; NCOA2 can interact with ESR1 AF-1 and AF-2 domains simultaneously and mediate their transcriptional synergy. Interacts with DDX5. Interacts with NCOA1; the interaction seems to require a self-association of N-terminal and C-terminal regions. Interacts with ZNF366, DDX17, NFKB1, RELA, SP1 and SP3. Interacts with NRIP1 (By similarity). Interacts with GPER1; the interaction occurs in an estrogen-dependent manner. Interacts with CLOCK and the interaction is stimulated by estrogen. Interacts with BCAS3. {ECO
Tissue Specificity: Widely expressed. Isoform 3 is not expressed in the pituitary gland.
KEGG pathways: Estrogen signaling pathway; Prolactin signaling pathway; Proteoglycans in cancer; Thyroid hormone signaling pathway
GO function: RNA polymerase II core promoter proximal region sequence-specific DNA binding (IDA); RNA polymerase II core promoter proximal region sequence-specific DNA binding transcription factor activity involved in positive regulation of transcription (IDA); beta-catenin binding (IPI); chromatin binding (IDA); core promoter sequence-specific DNA binding (IDA); enzyme binding (IPI); estrogen receptor activity (NAS); estrogen response element binding (IDA); estrogen-activated sequence-specific DNA binding RNA polymerase II transcription factor activity (IGI); identical protein binding (IPI); nitric-oxide synthase regulator activity (NAS); sequence-specific DNA binding transcription factor activity (NAS); steroid binding (ISS); steroid hormone receptor activity (TAS); transcription factor binding (IPI); zinc ion binding (IEA)
GO process: androgen metabolic process (IEA); antral ovarian follicle growth (IEA); cellular response to estradiol stimulus (ISS); chromatin remodeling (NAS); epithelial cell development (IEA); epithelial cell proliferation involved in mammary gland duct elongation (IEA); gene expression (TAS); intracellular estrogen receptor signaling pathway (NAS); intracellular steroid hormone receptor signaling pathway (ISS); male gonad development (IEA); mammary gland alveolus development (IEA); mammary gland branching involved in pregnancy (IEA); negative regulation of I-kappaB kinase/NF-kappaB signaling (IDA); negative regulation of gene expression (IDA); negative regulation of sequence-specific DNA binding transcription factor activity (IDA); phospholipase C-activating G-protein coupled receptor signaling pathway (ISS); positive regulation of cytosolic calcium ion concentration (ISS); positive regulation of fibroblast proliferation (IEA); positive regulation of nitric oxide biosynthetic process (IDA); positive regulation of nitric-oxide synthase activity (IDA); positive regulation of phospholipase C activity (ISS); positive regulation of retinoic acid receptor signaling pathway (IDA); positive regulation of sequence-specific DNA binding transcription factor activity (IDA); positive regulation of transcription from RNA polymerase II promoter (IDA); prostate epithelial cord arborization involved in prostate glandular acinus morphogenesis (IEA); prostate epithelial cord elongation (IEA); regulation of apoptotic process (IEA); regulation of branching involved in prostate gland morphogenesis (IEA); regulation of transcription, DNA-templated (NAS); response to estradiol (IDA); response to estrogen (IDA); signal transduction (TAS); transcription initiation from RNA polymerase II promoter (TAS); transcription, DNA-templated (TAS); uterus development (IEA); vagina development (IEA)
GO component: Golgi apparatus (IEA); cytoplasm (IDA); integral component of membrane (IEA); membrane (NAS); nucleoplasm (TAS); nucleus (IDA); plasma membrane (IDA); transcriptionally active chromatin (IDA)
Domains: Nuclear hormone receptor, ligand-binding; Nuclear hormone receptor, ligand-binding, core; Oestrogen receptor; Oestrogen receptor/oestrogen-related receptor; Oestrogen-type nuclear receptor final C-terminal domain; Steroid hormone receptor; Zinc finger, NHR/GATA-type; Zinc finger, nuclear hormone receptor-type